Organism: Homo sapiens
Source: PhosphoSitePlus regulatory sites

Modified sites with a known effect (3):
- S95 phosphorylation: PLRAARDsIELRRGA | function: molecular association, regulation | process: apoptosis, inhibited | protein binding: CASP9 (induced) | PMID 28716524
- T157 phosphorylation: ARLVPIDtPNHLQRQ | function: molecular association, regulation | process: apoptosis, inhibited | protein binding: CASP9 (induced) | PMID 28716524
- S192 phosphorylation: TYSHRLGsRPQPAEA | function: molecular association, regulation | process: apoptosis, inhibited | protein binding: CASP9 (induced) | PMID 28716524

Protein: HECTD3 (HECT domain E3 ubiquitin protein ligase 3)
Protein type: EC 6.3.2.-; EC 6.3.2.19; Ligase; UBIQUITIN LIGASE; Ubiquitin conjugating system; Ubiquitin ligase
UniProt: Q5T447
